5-methoxycarbonylmethyl-2-thiouridine-tRNA biosynthesis in Bombyx mori (Silk moth)

Class: tRNA modification

Member: Ubiquitin-related modifier 1 homolog, UniProt Q1HQ10
  Location: Cytoplasm
  Function: Acts as a sulfur carrier required for 2-thiolation of mcm(5)S(2)U at tRNA wobble positions of cytosolic tRNA(Lys), tRNA(Glu) and tRNA(Gln). Serves as sulfur donor in tRNA 2-thiolation reaction by being thiocarboxylated (-COSH) at its C-terminus by MOCS3. The sulfur is then transferred to tRNA to form 2-thiolation of mcm(5)S(2)U. Also acts as a ubiquitin-like protein (UBL) that is covalently conjugated via an isopeptide bond to lysine residues of target proteins. The thiocarboxylated form serves as substrate for conjugation and oxidative stress specifically induces the formation of UBL-protein conjugates.
  Evidence for the pathway: by sequence model
